Pathway: L-homocysteine biosynthesis
Organism: Xylella fastidiosa (strain M23)

Class: Amino-acid biosynthesis

Sub-pathway: L-homocysteine from S-adenosyl-L-homocysteine
Step 1 of 1: Adenosylhomocysteinase, gene ahcY (XfasM23_0314), UniProt B2I7N4, EC 3.13.2.1
  S-adenosyl-L-homocysteine + H2O = L-homocysteine + adenosine [RHEA:21708]
  Cofactors: NAD(+)
  Location: Cytoplasm
  Function: May play a key role in the regulation of the intracellular concentration of adenosylhomocysteine.
  Evidence for the pathway: by sequence model
